Caption: Schematic diagram of curcumin treatment improving skin damage caused by UVB irradiation. Curcumin intervention significantly enhanced the YAP signaling pathway, led to increased mitochondrial autophagy, and inhibited the IL-18 pathway, thereby combating UVB-induced oxidative and inflammatory damage
Paper: Curcumin targets YAP1 to enhance mitochondrial function and autophagy, protecting against UVB-induced photodamage. Quan Chen, et al. Front Immunol. 2025;16(NA). PMC11975583, F1
Pathway figure: Curcumin treatment improving skin damage caused by UVB irradiation
